One subsystem of OptFlux repository model AraGEM, a genome-scale metabolic model of Arabidopsis thaliana: 7 reactions and 14 genes.

1. ATIPT6 (Arabidopsis thaliana isopentenyltransferase 6); adenylate dimethylallyltransferase  [SP:tr:Q9C6L1_ARATH]
   Dimethylallyl diphosphate + ATP_c -> Isopentenyladenosine-5'-triphosphate + Pyrophosphate_c  (cytosol)
   Genes: IPT6 [AT1G25410] or IPT1 [AT1G68460] or IPT8 [AT3G19160] or IPT7 [AT3G23630] or IPT3 [AT3G63110] or IPT4 [AT4G24650] or IPT5 [AT5G19040]

2. CYP735A2 (cytochrome P450, family 735, subfamily A, polypeptide 2); oxygen binding  [SP:tr:Q9ZW95_ARATH]
   Isopentenyladenosine-5'-triphosphate + Reduced flavoprotein + Oxygen_c -> trans-Zeatin riboside triphosphate + Oxidized flavoprotein + H2O_c  (cytosol)
   Genes: CYP735A2 [AT1G67110] or CYP735A1 [AT5G38450]

3. ATIPT6 (Arabidopsis thaliana isopentenyltransferase 6); adenylate dimethylallyltransferase  [SP:tr:Q9C6L1_ARATH]
   Dimethylallyl diphosphate + ADP_c -> Isopnetenyladenosine-5'-diphosphate + Pyrophosphate_c  (cytosol)
   Genes: IPT6 [AT1G25410] or IPT1 [AT1G68460] or IPT8 [AT3G19160] or IPT7 [AT3G23630] or IPT3 [AT3G63110] or IPT4 [AT4G24650] or IPT5 [AT5G19040]

4. CYP735A2 (cytochrome P450, family 735, subfamily A, polypeptide 2); oxygen binding  [SP:tr:Q9ZW95_ARATH]
   Isopnetenyladenosine-5'-diphosphate + Reduced flavoprotein + Oxygen_c -> trans-Zeatin riboside diphosphate + Oxidized flavoprotein + H2O_c  (cytosol)
   Genes: CYP735A2 [AT1G67110] or CYP735A1 [AT5G38450]

5. CYP735A2 (cytochrome P450, family 735, subfamily A, polypeptide 2); oxygen binding  [SP:tr:Q9ZW95_ARATH]
   N6-(delta2-Isopentenyl)-adenosine 5'-monophosphate + Reduced flavoprotein + Oxygen_c -> trans-Zeatin riboside monophosphate + Oxidized flavoprotein + H2O_c  (cytosol)
   Genes: CYP735A2 [AT1G67110] or CYP735A1 [AT5G38450]

6. UGT76C2 (UDP-glucosyl transferase 76C2); UDP-glycosyltransferase/ transferase, transferring glycosyl groups  [SP:sp:CNGT2_ARATH]
   Zeatin + UDP-glucose -> trans-Zeatin-7-beta-D-glucoside + UDP  (cytosol)
   Genes: UGT76C2 [AT5G05860] or UGT76C1 [AT5G05870]

7. ATUGT85A1/UGT85A1 (UDP-GLUCOSYL TRANSFERASE 85A1); UDP-glycosyltransferase/ glucuronosyltransferase/ transferase, transferring glycosyl groups / transferase, transferring hexosyl groups  [SP:sp:COGT2_ARATH]
   Dihydrozeatin + UDP-glucose -> Dihydrozeatin-O-glucoside + UDP  (cytosol)
   Genes: UGT85A1 [AT1G22400] or UGT73C1 [AT2G36750] or DOGT1 [AT2G36800]

Subsystem: Zeatin biosynthesis